SNR53 (SGD:S000006444)
GO-CAM causal activity model. Organism: Saccharomyces cerevisiae S288C.

Annotated activities:
- SNR53 acts in rRNA methylation [mutant phenotype: PMID 10024243]
- SNR53 has rRNA 2'-O-ribose methylation guide activity [match to sequence model: PMID 10024243]
Other statements:
- SNR53 (located in nucleolus) [curator inference: PMID 10024243]
- SNR53 (part of box C/D methylation guide snoRNP complex) [curator inference: PMID 10024243]